A KEGG ortholog group

## Pathways
  MAPK signaling pathway (map04010)
  FoxO signaling pathway (map04068)
  Wnt signaling pathway (map04310)
  Adherens junction (map04520)

## Functional classification
  KEGG Orthology (KO) > Brite Hierarchies > Protein families: metabolism > Protein kinases
  Enzymes > 2. Transferases > 2.7  Transferring phosphorus-containing groups > 2.7.11  Protein-serine/threonine kinases > 2.7.11.24  mitogen-activated protein kinase
  Protein kinases > Serine/threonine kinases: CMGC group > MAPK family [OT]

This ortholog is nemo like kinase.
KEGG ortholog K04468
Symbol: NLK
EC: 2.7.11.24

## Genes in model organisms
  Homo sapiens (human): NLK
  Mus musculus (house mouse): Nlk
  Drosophila melanogaster (fruit fly): nmo
  Caenorhabditis elegans (nematode): lit-1
  Rattus norvegicus (rat): Nlk
  Danio rerio (zebrafish): nlk1, nlk2

## References
  Brott BK et al. Nlk is a murine protein kinase related to Erk/MAP kinases and localized in the nucleus. Proc Natl Acad Sci U S A 95:963-8 (1998) PMID:9448268
  Ishitani T and Ishitani S. Nemo-like kinase, a multifaceted cell signaling regulator. Cell Signal 25:190-7 (2013) doi:10.1016/j.cellsig.2012.09.017
